Reaction: 1-Hydroxy-2-naphthoate + CYP73A1 <-> Enzyme-inhibitor complex (SABIO-RK)

Helianthus tuberosus: trans-cinnamate 4-monooxygenase (EC 1.14.14.91), CYP73A1 (Q04468). Source: Design of fluorescent substrates and potent inhibitors of CYP73As, P450s that catalyze 4-hydroxylation of cinnamic acid in higher plants (PMID 9398253).
  CYP73A1 + 1-Hydroxy-2-naphthoate => Enzyme-inhibitor complex; tissue tuber